sucrose degradation III (sucrose invertase)

Source: MetaCyc pathway diagram

Identifier: PWY-621

Processes:
1. sucrose + H2O => β-D-fructofuranose + D-glucopyranose
   catalysed by: neutral/alkaline invertase; sucrose invertase; sucrase-isomaltase (sucrase-isomaltase beta subunit, sucrase-isomaltase alpha subunit); Ams
2. ATP + β-D-fructofuranose => H+ + ADP + F6P
   catalysed by: fructokinase / hexokinase; fructokinase-Ia (needs or is activated by K+) (inhibited by D-fructose); ScrK; FruK; fructokinase-II; Frk; fructokinase (recombinant) (inhibited by F6P, D-fructose); hexokinase [chloroplast stroma]; fructokinase I; Mak; fructokinase I (inhibited by F6P, D-fructose); hexokinase; fructokinase II (inhibited by D-fructose, F6P, ADP); fructokinase-Ib (needs or is activated by K+) (inhibited by D-fructose)
3. F6P <=> D-glucopyranose 6-phosphate
   catalysed by: plastidic phosphoglucose isomerase [plastid]; PgiA (inhibited by β-D-fructofuranose 1-phosphate, α-D-mannopyranose 6-phosphate, β-D-fructose 1,6-bisphosphate); cytosolic glucose-6-phosphate isomerase [cytoplasm]; FruI; Pgi; SA-36; Pgi (inhibited by phosphoenolpyruvate, D-gluconate 6-phosphate); Pgi (inhibited by D-gluconate 6-phosphate); glucose-6-phosphate isomerase; PHI [amyloplast] (inhibited by Zn2+ [amyloplast], Sr2+ [amyloplast], Hg2+ [amyloplast], D-ribulose 5-phosphate [amyloplast], D-ribose 5-phosphate [amyloplast], Cd2+ [amyloplast], D-gluconate 6-phosphate [amyloplast], Ni2+ [amyloplast])
4. D-glucopyranose + ATP => ADP + D-glucopyranose 6-phosphate + H+
   catalysed by: Glk (needs or is activated by Mn2+, Co2+) (inhibited by β-D-glucose 6-phosphate, ADP); hexokinase; hexokinase-2 [mitochondrial outer membrane]; GlcK; Glk (needs or is activated by Co2+, Mg2+, Mn2+); hexokinase [chloroplast stroma]; Glk (inhibited by phosphoenolpyruvate, D-glucosamine); hK I [membrane]; hexokinase-3 [membrane]; glucokinase (inhibited by β-D-glucose 6-phosphate, ADP); fructokinase / hexokinase; glucokinase; GLK
